threonyl-tRNA synthetase
KEGG ortholog K01868
Symbol: TARS, thrS
EC: 6.1.1.3

[Reactions catalysed]
* ATP + L-Threonine + tRNA(Thr) <=> AMP + Diphosphate + L-Threonyl-tRNA(Thr) (R03663)

[Pathways]
* Aminoacyl-tRNA biosynthesis (map00970)

[Diseases]
* Trichothiodystrophy (H00866)
* Combined oxidative phosphorylation deficiency (H00891)

[Functional classification]
* KEGG Orthology (KO) > Brite Hierarchies > Protein families: metabolism > Amino acid related enzymes
* KEGG Orthology (KO) > Brite Hierarchies > Protein families: genetic information processing > Transfer RNA biogenesis
* Enzymes > 6. Ligases > 6.1  Forming carbon-oxygen bonds > 6.1.1  Ligases forming aminoacyl-tRNA and related compounds > 6.1.1.3  threonine---tRNA ligase
* Amino acid related enzymes > Aminoacyl-tRNA synthetase > Class II (C/G)
* Transfer RNA biogenesis > Eukaryotic type > Aminoacyl-tRNA synthetases (AARSs) > Other AARSs
* Transfer RNA biogenesis > Prokaryotic type > Aminoacyl-tRNA synthetases (AARSs) > Other AARSs
* Aminoacyl-tRNA synthetases [br01613.html] > Aminoacyl-tRNA synthetases in prokaryotes and eukaryotes

[Genes in model organisms]
* Homo sapiens (human): TARS3, TARS1, TARS2
* Mus musculus (house mouse): Tars1, Tars3, Tars2
* Drosophila melanogaster (fruit fly): ThrRS
* Caenorhabditis elegans (nematode): tars-1
* Saccharomyces cerevisiae (budding yeast): THS1, MST1
* Arabidopsis thaliana (thale cress): AT1G17960, AT1G18130, EMB2761, AT5G26830
* Escherichia coli K-12 MG1655: thrS
* Bacillus subtilis subsp. subtilis 168: thrS, thrZ
* Rattus norvegicus (rat): Tars1, Tars3, Tars2
* Danio rerio (zebrafish): tars3, tars2, tars1
* Schizosaccharomyces pombe (fission yeast): trs1, SPOM_SPAC24C9.09
* Oryza sativa japonica (Japanese rice): 4329580, 4345200
* Mycobacterium tuberculosis H37Rv: thrS
* Pseudomonas aeruginosa PAO1: thrS
* Synechocystis sp. PCC 6803: thrS

[Cross-references]
* COG: COG0441
* GO: 0004829

[References]
* Ling J et al. Aminoacyl-tRNA synthesis and translational quality control. Annu Rev Microbiol 63:61-78 (2009) doi:10.1146/annurev.micro.091208.073210
